Pathway figure: Schematic diagram depicts the underlying mechanism by which LOV protects OLs from cytokine toxicity
Paper: Modulation of Rho-ROCK Signaling Pathway Protects Oligodendrocytes Against Cytokine Toxicity via PPAR-α-Dependent Mechanism. Ajaib S. Paintlia, et al. Glia. ;61(9):1500-1517. PMC3919553, FIGURE 9

Caption: Schematic diagram depicts the underlying mechanism by which LOV protects OLs from cytokine toxicity. 1, TNF-α and IL-17-induced signaling mechanisms induce ROS generation thereby affecting peroxisome (P) and mitochondria (M) functions via activation of NADPH oxidase in OLs (). 2, LOV-mediated inhibition of mevalonate synthesis depletes the intracellular level of isoprenoids including geranylgeranyl-pyrophosphate (GGPP) leading to the inhibition of small Rho family GTPases, i.e., RhoA, cdc42, and Rac1 thus Rho-associated kinase (ROCK) activity in OLs. 3, ROCK activity inhibition enhances cPLA2 phosphorylation that releases arachidonic acid from phospholipids (membrane), a substrate of COX-2 that produces PPARs ligands via activation of ERK (1/2) and p38 MAPK in OLs. P38 MAPK also induces PGC-1α transactivation that, in turn, enhances PPAR-α-dependent transcription of catalase and SOD2 genes in OLs.
